MNXR172108: reaction in the MetaNetX namespace

Reaction: bacillithiol + H2O = cysteine + Glucosamine malate
Not balanced or not checked.
Compounds:
- bacillithiol (MNXM43231; chebi:64876), C13H21N2O10S, charge -1, SMILES [NH3+][C@@H](CS)C(=O)N[C@H]1[C@@H](O[C@@H](CC(=O)[O-])C(=O)[O-])O[C@H](CO)[C@@H](O)[C@@H]1O
- H2O (WATER; mnx:WATER), H2O, charge 0, SMILES [H]O[H]
- cysteine (MNXM738067; chebi:15356), C3H7NO2S, charge 0, SMILES NC(CS)C(=O)O
- Glucosamine malate (MNXM819668; sabiorkM:30016), C10H19NO10, charge 0, SMILES N[C@@H]1[C@@H](O)[C@H](O)[C@@H](CO)O[C@H]1O.O=C(O)CC(O)C(=O)O
EC numbers: 3.5.1

The same reaction in each source database:
- SABIO-RK 14212: H2O + Bacillithiol = Cysteine + Glucosamine malate
